Relations of Homo sapiens TK1 in PhosphoSitePlus, through Pathway Commons

TK1 has its phosphorylation controlled by CDK1 [PMID 9575153, 12435275, 14697231, 19369195, 19413330, 19664995 and 11 more]; CDK2 [PMID 9575153, 12435275, 14697231, 19369195, 19413330, 19664995 and 11 more].